MNXR124046: Glycine betaine transport via proton antiport (periplasm)

Reaction: PMF [side 1] + glycine betaine [side 2] = PMF [side 2] + glycine betaine [side 1]
Mass and charge balanced. Transport between compartments.
Compounds:
- PMF (MNXM01; mnx:PMF), H, charge 1, SMILES [H+]
- glycine betaine (MNXM289; chebi:17750), C5H11NO2, charge 0, SMILES C[N+](C)(C)CC(=O)[O-]

The same reaction in each source database:
- BiGG GLYBt3pp (Glycine betaine transport via proton antiport (periplasm)): H+ [cytosol] + Glycine betaine [periplasm] = Glycine betaine [cytosol] + H+ [periplasm]
- MetaCyc TRANS-RXN0-532 (glycine betaine:proton antiport): glycine betaine [inside] + H+ [outside] <=> glycine betaine [outside] + H+ [inside]
- ModelSEED rxn41466 (glycine betaine:proton antiport): H+ [outside] + BET [inside] = H+ [inside] + BET [outside]
